Prkcb: innate immunity interactions
Curated in InnateDB. Organism: Mus musculus.

Itgb3 physically associates with Prkcb (physical association). anti bait coimmunoprecipitation, platelet, peripheral blood, PMID 18840708